Organism: Pseudomonas aeruginosa PAO1
Location: Unknown
General function: negative regulation of cell motility, positive regulation of single-species biofilm formation
Specific function: DNA binding

Protein: hypothetical protein (PA2780)